(Kdo)2-lipid A biosynthesis (P. gingivalis)

Organisms with evidence: not recorded in this copy
Source: MetaCyc
The source copy stores no step order; order and directions below are inferred from shared metabolites.

Identifier: PWY-8247
Pathway class: Kdo-lipid A biosynthesis
Expected taxonomic range: Bacteria
Key reactions: UDP-3-O-(3-hydroxyacyl)glucosamine N-acyltransferase; (3R)-3-hydroxyhexadecanoyl-[acp]--UDP-N-acetylglucosamine O-acyltransferase

Steps:
1. a palmitoyl-[acp] + α-Kdo-(2->4)-α-Kdo-(2->6)-lipid IVA (P. gingivalis) => P. gingivalis Kdo2-lipid A (penta-acylated, bis-phosphorylated) + a soluble [acyl-carrier protein] (EC 2.3.1.241; RXN-22250)
   enzyme: Kdo2-lipid IVA acyltransferase, gene not recorded
2. P. gingivalis Kdo2-lipid A (penta-acylated, bis-phosphorylated) + H2O => P. gingivalis Kdo2-lipid A (penta-acylated, 4'-dephosphorylated) + phosphate (EC 3.1.3.M11; RXN-22253)
   enzyme: lipid A 4'-phosphatase, gene not recorded
3. P. gingivalis Kdo2-lipid A (penta-acylated, 4'-dephosphorylated) + H2O => P. gingivalis Kdo2-lipid A (3'-deacylated, 4'-dephosphorylated) + (3R)-3-hydroxy-13-methyltetradecanoate + H+ (EC 3.1.1.M23; RXN-22252)
   enzyme: lipid A 3'-O-deacylase, gene not recorded
4. P. gingivalis Kdo2-lipid A (3'-deacylated, 4'-dephosphorylated) + H2O => P. gingivalis Kdo2-lipid A (3'-deacylated, non-phosphorylated) + phosphate (EC 3.1.3.M10; RXN-22262)
   enzyme: lipid A C-1 phosphatase, gene not recorded
5. P. gingivalis Kdo2-lipid A (penta-acylated, 4'-dephosphorylated) + H2O => P. gingivalis Kdo2-lipid A (3-deacylated, 4'-dephosphorylated) + (3R)-3-hydroxyhexadecanoate + H+ (RXN-22251)
   no enzyme is linked to this step in the database
   follows step 2
6. P. gingivalis Kdo2-lipid A (penta-acylated, 4'-dephosphorylated) + H2O => P. gingivalis Kdo2-lipid A (penta-acylated, non-phosphorylated) + phosphate (EC 3.1.3.M10; RXN-22273)
   enzyme: lipid A C-1 phosphatase, gene not recorded
   follows step 2
